H6pd (MGI:MGI:2140356)
Organism: Mus musculus
Type: Gene Ontology causal activity model

Annotated activities:
- H6pd has 6-phosphogluconolactonase activity [PMID 12831846]
- H6pd has glucose-6-phosphate dehydrogenase activity [PMID 12831846]
- H6pd acts causally upstream of or within pentose-phosphate shunt [PMID 12831846]